Drug: Riboflavin 5'-phosphate sodium (USP)
KEGG drug D05725
Also called: Riboflavin 5'-phosphate sodium dihydrate; Riboflavin sodium phosphate dihydrate; Photrexa (TN)

## Properties
* Formula: C17H20N4O9P. 2H2O. Na
* Exact mass: 514.1077
* Mol weight: 514.36

## Efficacy
* Supplement (vitamin B2)

## Diseases
* Keratoconus

## Classification
* Anatomical Therapeutic Chemical (ATC) classification > A ALIMENTARY TRACT AND METABOLISM > A11 VITAMINS > A11H OTHER PLAIN VITAMIN PREPARATIONS > A11HA Other plain vitamin preparations > A11HA04 Riboflavin (vit B2)
* Anatomical Therapeutic Chemical (ATC) classification > S SENSORY ORGANS > S01 OPHTHALMOLOGICALS > S01X OTHER OPHTHALMOLOGICALS > S01XA Other ophthalmologicals > S01XA26 Riboflavin

## Comment
* Component of Berocca PN (TN)
* ATC code: A11HA04 S01XA26
* Chemical structure group: DG00130
* Product (DG00130): D01622<JP> D01913<JP> D05725<US>

## Cross-references
* CAS: 6184-17-4
* PubChem: 47207386
* LigandBox: D05725
